MNXR166756: 3-ketosteroid 9alpha-monooxygenase

Reaction: 2 oxidized [2Fe-2S]-[ferredoxin] + 9alpha-hydroxyandrosta-1,4-diene-3,17-dione + H2O = 2 reduced [2Fe-2S]-[ferredoxin] + androsta-1,4-diene-3,17-dione + O2
Not balanced or not checked.
EC numbers: 1.14.15.30 (3-ketosteroid 9alpha-monooxygenase)

The same reaction in each source database:
- Rhea 32199: androsta-1,4-diene-3,17-dione + 2 reduced [2Fe-2S]-[ferredoxin] + O2 + 2 H(+) = 9alpha-hydroxyandrosta-1,4-diene-3,17-dione + 2 oxidized [2Fe-2S]-[ferredoxin] + H2O
